Lutikizumab (INN)
KEGG drug D12370

Properties
Formula: C6454H9900N1694O2017S42
Exact mass: 144751.2450
Mol weight: 144840.60
Type: Peptide Monoclonal antibody
Sequence: (Heavy chain) EVQLQESGPG LVKPSETLSL TCAVTGYSIT SGYSWHWIRQ FPGNGLEWMG YIHSSGSTNY NPSLKSRISI SRDTSKNQFF LKLSSVTAAD TAVYYCAGYD DYFEYWGQGT TVTVSSASTK GPSVFPLAPS SKSTSGGTAA LGCLVKDYFP EPVTVSWNSG ALTSGVHTFP AVLQSSGLYS LSSVVTVPSS SLGTQTYICN VNHKPSNTKV DKKVEPKSCD KTHTCPPCPA PEAAGGPSVF LFPPKPKDTL MISRTPEVTC VVVDVSHEDP EVKFNWYVDG VEVHNAKTKP REEQYNSTYR VVSVLTVLHQ DWLNGKEYKC KVSNKALPAP IEKTISKAKG QPREPQVYTL PPSREEMTKN QVSLTCLVKG FYPSDIAVEW ESNGQPENNY KTTPPVLDSD GSFFLYSKLT VDKSRWQQGN VFSCSVMHEA LHNHYTQKSL SLSPGK (Light chain) DIQMTQSPSS LSASVGDRVT ITCKASQNVG FNVAWYQQKP GKSPKALIYS ASYRYSGVPS RFSGSGSGTD FTLTISSLQP EDFAEYFCQQ YNWYPFTFGQ GTKLEIKRTV AAPSVFIFPP SDEQLKSGTA SVVCLLNNFY PREAKVQWKV DNALQSGNSQ ESVTEQDSKD STYSLSSTLT LSKADYEKHK VYACEVTHQG LSSPVTKSFN RGEC (Disulfide bridge: H22-H96, H143-H199, H219-L214, H225-H'225, H228-H'228, H260-H320, H366-H424, H'22-H'96, H'143-H'199, H'219-L'214, H'260-H'320, H'366-H'424, L23-L88, L134-L194, L'23-L'88, L'134-L'194)

Efficacy
Anti-inflammatory, Anti-interleukin 1alpha/ beta antibody

Targets
IL1

Class
Immunological agent
DG02019  Interleukin inhibitor

Classification
Drug groups > Immunological agent > DG02019  Interleukin inhibitor
Target-based classification of drugs > Signaling molecules and receptors > Cytokines > Interleukins > IL1

Comment
Treatment of osteoarthritis

Cross-references
CAS: 1791411-57-8
PubChem: 497620783
